ADH1C: pathway-derived functional interactions
Reactome functional interaction network. Organism: Homo sapiens.

- ADH1C is functionally linked, without direction, to [same complex] ADH1A, ADH1B.